4-nonylphenol
Pimephales promelas, Comparative Toxicogenomics Database, MeSH C041594

4-nonylphenol results in increased expression of mRNA:
- CYP1A1, GSTA.1, LDLR, LRP8, RBP4, VTG1 (PMID 30619083)

4-nonylphenol results in decreased expression of mRNA:
- IFIT1, IRF7, RSAD2 (PMID 30619083)

4-nonylphenol binds to protein:
- ESR1 (PMID 19913605)

Interactions in context:
- [bisphenol A co-treated with 4-nonylphenol co-treated with Diethylhexyl Phthalate] affects the expression of ANGPTL3 mRNA (PMID 30619083)
- [bisphenol A co-treated with 4-nonylphenol co-treated with Diethylhexyl Phthalate] affects the expression of APOA4B.1 mRNA (PMID 30619083)
- [bisphenol A co-treated with 4-nonylphenol co-treated with Diethylhexyl Phthalate] affects the expression of APPB mRNA (PMID 30619083)
- [bisphenol A co-treated with 4-nonylphenol co-treated with Diethylhexyl Phthalate] results in decreased expression of AR mRNA (PMID 30619083)
- [bisphenol A co-treated with 4-nonylphenol co-treated with Diethylhexyl Phthalate] affects the expression of C3 mRNA (PMID 30619083)
- [bisphenol A co-treated with 4-nonylphenol co-treated with Diethylhexyl Phthalate] results in increased expression of CYP1A1 mRNA (PMID 30619083)
- [bisphenol A co-treated with 4-nonylphenol co-treated with Diethylhexyl Phthalate] results in decreased expression of CYP27B1 mRNA (PMID 30619083)
- [bisphenol A co-treated with 4-nonylphenol co-treated with Diethylhexyl Phthalate] affects the expression of CYTB mRNA (PMID 30619083)
- [bisphenol A co-treated with 4-nonylphenol co-treated with Diethylhexyl Phthalate] affects the expression of DAZL mRNA (PMID 30619083)
- [bisphenol A co-treated with 4-nonylphenol co-treated with Diethylhexyl Phthalate] affects the expression of DRC7 mRNA (PMID 30619083)
- [bisphenol A co-treated with 4-nonylphenol co-treated with Diethylhexyl Phthalate] affects the expression of FMO5 mRNA (PMID 30619083)
- [bisphenol A co-treated with 4-nonylphenol co-treated with Diethylhexyl Phthalate] results in increased expression of GSTA.1 mRNA (PMID 30619083)
- [bisphenol A co-treated with 4-nonylphenol co-treated with Diethylhexyl Phthalate] affects the expression of HSP83 mRNA (PMID 30619083)
- [bisphenol A co-treated with 4-nonylphenol co-treated with Diethylhexyl Phthalate] results in decreased expression of IFIT1 mRNA (PMID 30619083)
- [bisphenol A co-treated with 4-nonylphenol co-treated with Diethylhexyl Phthalate] results in decreased expression of IRF7 mRNA (PMID 30619083)
- [bisphenol A co-treated with 4-nonylphenol co-treated with Diethylhexyl Phthalate] affects the expression of KRT5 mRNA (PMID 30619083)
- [bisphenol A co-treated with 4-nonylphenol co-treated with Diethylhexyl Phthalate] affects the expression of ODC1 mRNA (PMID 30619083)
- [bisphenol A co-treated with 4-nonylphenol co-treated with Diethylhexyl Phthalate] affects the expression of PHGDH mRNA (PMID 30619083)
- [bisphenol A co-treated with 4-nonylphenol co-treated with Diethylhexyl Phthalate] affects the expression of RBMY2HP mRNA (PMID 30619083)
- [bisphenol A co-treated with 4-nonylphenol co-treated with Diethylhexyl Phthalate] results in decreased expression of RSAD2 mRNA (PMID 30619083)
- [bisphenol A co-treated with 4-nonylphenol co-treated with Diethylhexyl Phthalate] affects the expression of STAG3 mRNA (PMID 30619083)
- [bisphenol A co-treated with 4-nonylphenol co-treated with Diethylhexyl Phthalate] affects the expression of STAT1 mRNA (PMID 30619083)
- [bisphenol A co-treated with 4-nonylphenol co-treated with Diethylhexyl Phthalate] results in increased expression of VTG1 mRNA (PMID 30619083)
